MNXR184757: reaction in the MetaNetX namespace

Reaction: Gibberellin A1 + Flavin + H2O = Gibberellin A4 + Reduced flavin + O2
Not balanced or not checked.

The same reaction in each source database:
- ModelSEED rxn42698: O2 + Gibberellin A4 + Reduced flavin = H2O + H+ + Gibberellin 1 + Flavin
